PDHA2 (Homo sapiens): relations recorded in PhosphoSitePlus

PDHA2 has its phosphorylation controlled by PDK1 [PMID 16436377, 17494752, 18088087, 18212344, 18220336, 18669648 and 58 more]; PDK2 [PMID 16436377, 17494752, 18088087, 18212344, 18220336, 18669648 and 58 more]; PDK3 [PMID 16436377, 17494752, 18088087, 18212344, 18220336, 18669648 and 58 more]; PDK4 [PMID 16436377, 17494752, 18088087, 18212344, 18220336, 18669648 and 58 more].
PDHA2 has its state changed by PDK1 [PMID 7499431, 8798399, 9405293, 11485553, 11486000, 15491150 and 67 more]; PDK2 [PMID 7499431, 8798399, 9405293, 11485553, 11486000, 15491150 and 67 more]; PDK3 [PMID 7499431, 8798399, 9405293, 11485553, 11486000, 15491150 and 67 more]; PDK4 [PMID 7499431, 8798399, 9405293, 11485553, 11486000, 15491150 and 67 more].